Compound: 2,6-Dihydroxypyridine
KEGG compound C03056

Properties:
- Formula: C5H5NO2
- Exact mass: 111.0320
- Mol weight: 111.10

Reactions:
- 2,6-Dihydroxypyridine + Oxygen + NADH + H+ <=> 2,3,6-Trihydroxypyridine + NAD+ + H2O (R04130, EC 1.14.13.10)
- 2,6-Dihydroxypseudooxynicotine + H2O <=> 2,6-Dihydroxypyridine + 4-Methylaminobutyrate (R07515, EC 3.7.1.19)

Pathways:
- Nicotinate and nicotinamide metabolism (map00760)
- Metabolic pathways (map01100)
- Microbial metabolism in diverse environments (map01120)

Modules:
- Nicotine degradation, pyridine pathway, nicotine => 2,6-dihydroxypyridine/succinate semialdehyde (M00810)

Cross-references:
- CAS: 626-06-2
- PubChem: 5956
- ChEBI: 17681
- J-GLOBAL: J58.008B
